Organism: Mus musculus
Source: PhosphoSitePlus regulatory sites

Modified sites with a known effect (2):
- S342 phosphorylation: LTHDRAPsRKDSLGS | domain SUFU_C | function: intracellular localization | protein binding: Exportin-1 (disrupted) | note: nuclear localization | PMID 27849569
- S346 phosphorylation: RAPSRKDsLGSDSST | domain SUFU_C | function: intracellular localization | protein binding: Exportin-1 (disrupted) | note: nuclear localization | PMID 27849569

Protein: Sufu (SUFU negative regulator of hedgehog signaling)
Protein type: Adaptor/scaffold; Transcription, coactivator/corepressor; Tumor suppressor
UniProt: Q9Z0P7
